MNXR176893: RXN-5821.c

Reaction: (4-hydroxyphenyl)acetaldehyde (MNXM479) = tyramine (MNXM603)
Not balanced or not checked.
Compounds:
- (4-hydroxyphenyl)acetaldehyde (MNXM479; chebi:15621), C8H8O2, charge 0, SMILES O=CCC1=CC=C(O)C=C1
- tyramine (MNXM603; chebi:327995), C8H12NO, charge 1, SMILES [NH3+]CCC1=CC=C(O)C=C1

The same reaction in each source database:
- ModelSEED rxn24117 (RXN-5821.c): Tyramine = 4-Hydroxyphenylacetaldehyde
